MNXR118545: resorcinol O-methyltransferase

Reaction: S-adenosyl-L-homocysteine (MNXM1102167) + H(+) (MNXM1) + 3-methoxyphenol (MNXM6823) = S-adenosyl-L-methionine (MNXM1363767) + resorcinol (MNXM4101)
Mass and charge balanced.
Compounds:
- S-adenosyl-L-homocysteine (MNXM1102167; chebi:57856), C14H20N6O5S, charge 0, SMILES NC1=NC=NC2=C1N=CN2[C@@H]1O[C@H](CSCC[C@H]([NH3+])C(=O)[O-])[C@@H](O)[C@H]1O
- H(+) (MNXM1; mnx:PROTON), H, charge 1, SMILES [H+]
- 3-methoxyphenol (MNXM6823; chebi:52678), C7H8O2, charge 0, SMILES COC1=CC(O)=CC=C1
- S-adenosyl-L-methionine (MNXM1363767; chebi:59789), C15H23N6O5S, charge 1, SMILES C[S+](CC[C@H]([NH3+])C(=O)[O-])C[C@H]1O[C@@H](N2C=NC3=C2N=CN=C3N)[C@H](O)[C@@H]1O
- resorcinol (MNXM4101; chebi:27810), C6H6O2, charge 0, SMILES OC1=CC=CC(O)=C1
EC numbers: 2.1.1; 2.1.1.n1 (resorcinol O-methyltransferase)

The same reaction in each source database:
- MetaCyc RXN-14163: S-adenosyl-L-methionine + resorcinol => S-adenosyl-L-homocysteine + H+ + 3-methoxyphenol
- Rhea 26321: resorcinol + S-adenosyl-L-methionine = 3-methoxyphenol + S-adenosyl-L-homocysteine + H(+)
- ModelSEED rxn45229: S-Adenosyl-L-methionine + Resorcin = S-Adenosyl-homocysteine + H+ + 3-methoxyphenol
